Barbital
Rattus norvegicus, Comparative Toxicogenomics Database, MeSH D001462

Barbital results in increased activity of protein:
- Cyp2b1 (PMID 7697745)
